Type: protein
Organism: Homo sapiens

Curated causal relations that act on it:
NANOGP8 (Homeobox protein NANOGP8) represses the expression of [this protein] by transcriptional regulation (indirect).
  Evidence (PMID 23839044; Bluetongue virus (serotype 10 / American isolate), keratinocyte): Constitutive NanogP8 overexpression in adult L1 mice reduced CD34+α6+ and Lrig-1+ bulge stem cells, impaired keratinocyte migration, and repressed the expression of many stem cell-associated genes, including [this protein], Fgfr2, Jmjd1a, and Jun.

Regulated entity: BMP5
Identifier: P22003
Protein name: Bone morphogenetic protein 5